Organism: Homo sapiens
Specific function: Adapter protein that plays a role in endocytosis via clathrin-coated pits. Contributes to the internalization of cell surface receptors, such as integrin ITGB1 and transferrin receptor (PubMed:29887380). Promotes endocytosis of EGFR in cancer cells, and thereby contributes to the down-regulation of EGFR signaling (PubMed:30249660). Recruited to clathrin-coated pits during a mid-to-late stage of assembly, where it is required for normal progress from U-shaped intermediate stage pits to terminal, omega-shaped pits (PubMed:29887380). Binds to membranes enriched in phosphatidylinositol 3,4-bisphosphate or phosphatidylinositol 3,4,5-trisphosphate (PubMed:29887380). When bound to membranes, promotes actin polymerization via its interaction with WAS and/or WASL which leads to the activation of the Arp2/3 complex. Does not promote actin polymerisation in the absence of membranes (PubMed:29887380).
Domains: SH3_1 (PF00018), FCH (PF00611), SH3_9 (PF14604)

## Associated metabolites
Phosphatidylinositol 3,4,5-trisphosphate

## Gene Ontology
Biological process: clathrin-dependent endocytosis; protein transport; positive regulation of actin filament polymerization; neuromuscular synaptic transmission; regulation of actin filament polymerization; positive regulation of Arp2/3 complex-mediated actin nucleation
Cellular component: stereocilium shaft; recycling endosome; neuromuscular junction; coated pit; plasma membrane
Molecular function: phosphatidylinositol-3,4-bisphosphate binding; phosphatidylinositol-3,4,5-trisphosphate binding

## References
PMID 14702039, PMID 15489334, PMID 17974005, PMID 16554811, PMID 9872452, PMID 23186163, PMID 25944712, PMID 15067381, PMID 29887380, PMID 14627983, PMID 30249660

Protein: F-BAR and double SH3 domains protein 2 (gene FCHSD2, UniProt O94868, HMDBP14133); also called Carom, Protein nervous wreck 1, SH3 multiple domains protein 3, NWK1